MNXR156713: Exchange of AspAsnGlu

Reaction: Aspartyl-Asparaginyl-Glutamate [side 1] = Aspartyl-Asparaginyl-Glutamate [side 2]
Mass and charge balanced. Transport between compartments.
Compounds:
- Aspartyl-Asparaginyl-Glutamate (MNXM744647; biggM:aspasnglu), C13H18N4O9, charge -2, SMILES NC(=O)C[C@H](NC(=O)[C@H](N)CC(=O)[O-])C(=O)N[C@H](CCC(=O)[O-])C(=O)O

The same reaction in each source database:
- BiGG EX_aspasnglu_e (Exchange of AspAsnGlu): Aspartyl-Asparaginyl-Glutamate [model boundary] = Aspartyl-Asparaginyl-Glutamate [extracellular]
